Pathway figure: Oxidative pathways leading to neuronal cell death and glial cell inflammation: protective effects of resveratrol []
Paper: Resveratrol as a Therapeutic Agent for Neurodegenerative Diseases. Albert Y. Sun, et al. Mol Neurobiol. ;41(2-3):375-383. PMC3076208, Fig. 1

Caption: Oxidative pathways leading to neuronal cell death and glial cell inflammation: protective effects of resveratrol []. Various endogenous and exogenous factors may stimulate reactive oxygen species (ROS) production directly or indirectly through NADPH oxidase and mitochondria []; ROS can cause damage to mitochondrial membrane and activate protein kinases, e.g., PKC, p38, MAPK, ERK1/2, and PI3 kinase []; protein kinases target multiple proteins, including regulation of the NF-κB transcription pathway, phosphorylation of NADPH oxidase subunits, and increase in the expression of protective enzymes and anti-apoptotic genes []; mitochondrial dysfunction leads to increase in pro-apoptotic proteins and neuron cell death []; neuron cell death leads to activation of microglial cells and production of ROS and proinflammatory cytokines []; cytokines induce NF-κB pathway leading to glial cell inflammatory responses, including induction of iNOS, sPLA2, and COX-2, and thus forming a vicious cycle of chronic inflammation and cell death. In the above scheme, resveratrol (R) may exert protective effects through (a) scavenge ROS produced by NADPH oxidase, (a) activate SIRT1 which leads to restoration of mitochondrial function and biogenesis, and stimulation of biosynthesis of vitagenes, and (c) inhibit microglial activation
